EC 1.1.1.31: 3-hydroxyisobutyrate dehydrogenase (BRENDA) (part 1 of 2)
Reaction: 3-hydroxy-2-methylpropanoate + NAD+ = 2-Methyl-3-oxopropanoate + NADH + H+
Class: Oxidoreductases > Acting on the CH-OH group of donors > With NAD+ or NADP+ as acceptor
Synonyms: 3-HIBADH, 3-hydroxyisobutyrate dehydrogenase, 3-hydroxyisobutyrate dehydrogenase-I, 3-hydroxyisobutyric acid dehydrogenase, 3HIBDH-IV, 3HIBDHI, At4g20930, AtHDH1, beta-hydroxyisobutyrate dehydrogenase, HDH1, HIBADH, HIBDH
BRENDA pathways: alanine metabolism; valine metabolism
KEGG pathways: Propanoate metabolism; Valine, leucine and isoleucine degradation; beta-Alanine metabolism
MetaCyc pathways: L-valine degradation I; acrylate degradation I; beta-alanine biosynthesis II; propanoyl-CoA degradation II

Protein:
- Cereibacter sphaeroides, Oryctolagus cuniculus, Aciculoconidium aculeatum, Bos taurus, Candida parapsilosis, Corynebacterium hydrocarbons, Galactomyces reessii, Micrococcus flavus, Micrococcus luteus, Nocardia lyena, Pseudomonas aeruginosa, Pseudomonas dacunhae, Rhodotorula mucilaginosa, Sus scrofa, Tsukamurella paurometabola, Pseudomonas putida, Homo sapiens, Rattus norvegicus, Diutina rugosa, Bacillus cereus, Pseudomonas denitrificans (nom. rej.), Pseudomonas denitrificans (nom. rej.) ATCC 13867, Azospirillum brasilense, Azospirillum brasilense SP245 [Worral 1987, Rougraff 1988, Hasegawa 1981a, De Paul Marshall 1972, Robinson 1956, Hawes 2000, Chowdhury 1996, Hawes 1996, Loupatty 2006, Tasi 2013, Park 2016, Lee 2014, Zhou 2013, Sheludko 2019]
- ATCC 14579; MmsB gene; Bacillus cereus [Yao 2009]
- E23; Pseudomonas putida, Pseudomonas putida E23 [Chowdhury 1996]
- IFO 0750; Diutina rugosa [Hasegawa 1981b]
- IFO 0750; IFO 1542; Diutina rugosa [Hasegawa 1981a]
- MmsB gene; Bacillus cereus ATCC 14579 [Yao 2009]
- Wistar rats; Rattus norvegicus [Murin 2008]
- At4g20930 (Q9SUC0); Arabidopsis thaliana [Schertl 2017]
- hibdh (Q76KL5) (recombinant enzyme expressed in Escherichia coli); Pseudomonas putida, Pseudomonas putida E23 [Chowdhury 2003]
- mmsB (P9WNY5); Mycobacterium tuberculosis, Mycobacterium tuberculosis H37Rv [Srikalaivani 2018]

Natural substrates and products:
- MmsB from Bacillus cereus exhibits 3-hydroxyisobutyrate dehydrogenase as well as 3-hydroxypropionate dehydrogenase activity, EC 1.1.1.59; Bacillus cereus, Bacillus cereus ATCC 14579 [Yao 2009]
- the enzyme catalyzes the rate-limiting step in the irreversible degradative pathway for the carbon skeleton of valine and the other branched-chain amino acids; Rattus norvegicus [Murin 2008]
- (S)-3-hydroxyisobutyrate + NAD+ -> 2-methyl-3-oxopropanoate + NADH + H+; Arabidopsis thaliana [Schertl 2017]
- (S)-3-hydroxyisobutyrate + NAD+ -> 2-methyl-3-oxopropanoate + NADH + H+ (the enzyme is specific to (S)-3-hydroxyisobutyrate and prefers NAD+ as cofactor); Mycobacterium tuberculosis, Mycobacterium tuberculosis H37Rv [Srikalaivani 2018]
- 3-hydroxy-2-methylpropanoate + NAD+ -> 2-methyl-3-oxopropanoate + NADH + H+; Homo sapiens, Arabidopsis thaliana [Tasi 2013, Schertl 2017]
- 3-hydroxy-2-methylpropanoate + NAD+ <=> 2-methyl-3-oxopropanoate + NADH + H+; Bacillus cereus, Bacillus cereus ATCC 14579 [Yao 2009]
- 3-hydroxy-2-methylpropanoate + NADP+ <=> 2-methyl-3-oxopropanoate + NADPH + H+; Bacillus cereus, Bacillus cereus ATCC 14579 [Yao 2009]
- D,L-3-hydroxyisobutyrate + NAD+ -> 2-methyl-3-oxopropionate + NADH; Cereibacter sphaeroides [Worral 1987]
- D,L-3-hydroxyisobutyrate + NAD+ -> D-2-methyl-3-oxopropionate + NADH; Candida parapsilosis [Hasegawa 1981a]
- D,L-3-hydroxyisobutyrate + NAD+ -> D-2-methyl-3-oxopropionate + NADH (strain IFO 0750); Diutina rugosa [Hasegawa 1981a]
- D,L-3-hydroxyisobutyrate + NAD+ -> L-2-methyl-3-oxopropionate + NADH; Pseudomonas aeruginosa, Pseudomonas dacunhae, Galactomyces reessii, Nocardia lyena [Hasegawa 1981a]
- D,L-3-hydroxyisobutyrate + NAD+ -> L-2-methyl-3-oxopropionate + NADH (strain IFO 1542); Diutina rugosa [Hasegawa 1981a]
- L-3-hydroxyisobutyrate + NAD+ -> L-2-methyl-3-oxopropionate + NADH; Sus scrofa, Bos taurus, Oryctolagus cuniculus, Micrococcus luteus, Rhodotorula mucilaginosa, Micrococcus flavus, Corynebacterium hydrocarbons, Tsukamurella paurometabola, Aciculoconidium aculeatum, Pseudomonas putida, Pseudomonas putida E23, Rattus norvegicus [Hasegawa 1981a, Chowdhury 1996, Hawes 1996]
- L-3-hydroxyisobutyrate + NAD+ <=> L-2-methyl-3-oxopropionate + NADH; Oryctolagus cuniculus [Rougraff 1988, Chowdhury 1996]

Substrates and products:
- no activity with (R)-3-hydroxyisobutyrate; Pseudomonas denitrificans (nom. rej.), Pseudomonas denitrificans (nom. rej.) ATCC 13867 [Lee 2014]
- no activity with (R)-methyl-3-hydroxy-2-methylpropionate, glycerate, serine, beta-hydroxypyruvate, threonine, 2-hydroxybutyrate, malate, glycolate, beta-hydroxybutyrate, lactate, and 6-phosphogluconate. NADP+ is not a suitable cofactor. Also, FAD, oxidized cytochrome c, as well as the artificial electron acceptors phenazine methosulfate and dichlorophenol indophenol cannot be reduced by the enzyme; Arabidopsis thaliana [Schertl 2017]
- no activity with D-serine, (S)-3-hydroxyisobutyrate methyl ester, (R)-3-hydroxyisobutyrate methyl ester, L-threonine and D-threonine; Mycobacterium tuberculosis, Mycobacterium tuberculosis H37Rv [Srikalaivani 2018]
- wide substrate specificity of the 3-HIBADH; Bacillus cereus, Bacillus cereus ATCC 14579 [Yao 2009]
- (R)-3-hydroxyisobutyrate + NAD+ -> 2-methyl-3-oxopropanoate + NADH + H+ (2% activity compared to (S)-3-hydroxyisobutyrate); Arabidopsis thaliana [Schertl 2017]
- (R)-3-hydroxyisobutyrate + NAD+ -> 2-methyl-3-oxopropanoate + NADH + H+ (substrate with much less efficiency compared to (S)-3-hydroxyisobutyrate); Mycobacterium tuberculosis, Mycobacterium tuberculosis H37Rv [Srikalaivani 2018]
- (R)-3-hydroxyisobutyrate + NAD+ <=> methylmalonate semialdehyde + NADH + H+; Oryctolagus cuniculus [Rougraff 1988]
- (S)-3-hydroxyisobutyrate + NAD+ -> 2-methyl-3-oxopropanoate + NADH + H+ (the enzyme is specific to (S)-3-hydroxyisobutyrate); Mycobacterium tuberculosis, Mycobacterium tuberculosis H37Rv [Srikalaivani 2018]
- (S)-3-hydroxyisobutyrate + NAD+ -> 2-methyl-3-oxopropanoate + NADH + H+ (the enzyme is very specific to (S)-3-hydroxyisobutyrate); Pseudomonas denitrificans (nom. rej.), Pseudomonas denitrificans (nom. rej.) ATCC 13867 [Lee 2014, Zhou 2013]
- (S)-3-hydroxyisobutyrate + NAD+ -> methylmalonate semialdehyde + NADH + H+ (100% activity); Arabidopsis thaliana [Schertl 2017]
- (S)-3-hydroxyisobutyrate + NAD+ the enzyme is very specific to (S)-3-hydroxyisobutyrate; products: 2-methyl-3-oxopropanoate + NADH + H+; Bacillus cereus [Park 2016]
- (S)-3-hydroxyisobutyrate + NADP+ -> 2-methyl-3-oxopropanoate + NADPH + H+; Mycobacterium tuberculosis [Srikalaivani 2018]
- (S)-beta-hydroxyisobutyrate + NADP+ <=> 2-methyl-3-oxopropanoate + NADPH + H+; Rattus norvegicus [Hawes 1996]
- (S)-methyl-3-hydroxy-2-methylpropionate + NAD+ -> ? (1.2% activity compared to (S)-3-hydroxyisobutyrate); Arabidopsis thaliana [Schertl 2017]
- 2-methyl-D,L-serine + NAD+ -> ?; Pseudomonas putida, Pseudomonas putida E23 [Chowdhury 1996]
- 3-hydroxyisobutyrate + NAD+ <=> methylmalonate semialdehyde + NADH + H+; Bacillus cereus [Yao 2009]
- 3-hydroxyisobutyric acid + NAD+ <=> methylmalonic semialdehyde + NADH; Homo sapiens [Loupatty 2006]
- 3-hydroxypropanoate + NAD(P)+ -> ? (is more active with NADP+ than NAD+); Bacillus cereus, Bacillus cereus ATCC 14579 [Yao 2009]
- 3-hydroxypropanoate + NAD+ -> ?; Oryctolagus cuniculus, Pseudomonas putida, Pseudomonas putida E23 [Hawes 2000, Chowdhury 1996]
- 3-hydroxypropanoate + NAD+ <=> malonate semialdehyde + NADH + H+; Bacillus cereus [Yao 2009]
- 3-hydroxypropanoate + NADP+ <=> malonate semialdehyde + NADPH + H+; Bacillus cereus [Yao 2009]
- 3-hydroxypropanoic acid + NAD+ -> 3-oxopropanoate + NADH + H+ (substrate with much less efficiency compared to (S)-3-hydroxyisobutyrate); Mycobacterium tuberculosis [Srikalaivani 2018]
- 3-hydroxypropionate + NAD+ -> 3-oxopropanoate + NADH + H+; Bacillus cereus [Park 2016]
- 3-hydroxypropionate + NAD+ -> malonate semialdehyde + NADH + H+ (13% activity compared to (S)-3-hydroxyisobutyrate); Arabidopsis thaliana [Schertl 2017]
- 3-hydroxypropionic acid + NAD+ <=> malonate semialdehyde + NADH + H+; Pseudomonas denitrificans (nom. rej.), Pseudomonas denitrificans (nom. rej.) ATCC 13867 [Lee 2014, Zhou 2013]
- D-3-hydroxyisobutyrate + NAD+ <=> (S)-methylmalonate semialdehyde + NADH + H+; Diutina rugosa [Hasegawa 1981b]
- D-3-hydroxyisobutyrate + NAD+ <=> methylmalonate semialdehyde + NADH + H+; Diutina rugosa [Chowdhury 1996]
- DL-3-hydroxyisobutyrate + NAD+ <=> methylmalonate semialdehyde + NADH + H+; Sus scrofa [Robinson 1956]
- L-3-hydroxyisobutyrate + NAD+ -> L-2-methyl-3-oxopropionate + NADH; Sus scrofa, Oryctolagus cuniculus [Robinson 1956, Hawes 2000]
- L-3-hydroxyisobutyrate + NAD+ <=> (S)-methylmalonate semialdehyde + NADH + H+; Diutina rugosa [Hasegawa 1981b]
- L-3-hydroxyisobutyrate + NAD+ <=> 3-oxoisobutyrate + NADH (high stereospecificity); Pseudomonas putida, Pseudomonas putida E23 [Chowdhury 2003]
- L-3-hydroxyisobutyrate + NAD+ <=> methylmalonate semialdehyde + NADH + H+; Diutina rugosa [Chowdhury 1996]
- L-serine + NAD+ -> ?; Pseudomonas putida, Pseudomonas putida E23 [Chowdhury 1996]
- L-serine + NAD+ -> ? (substrate with much less efficiency compared to (S)-3-hydroxyisobutyrate); Mycobacterium tuberculosis, Mycobacterium tuberculosis H37Rv [Srikalaivani 2018]
- L-serine + NAD+ <=> 3-oxo-L-alanine + NADH + H+; Bacillus cereus, Pseudomonas denitrificans (nom. rej.), Pseudomonas denitrificans (nom. rej.) ATCC 13867 [Park 2016, Lee 2014, Zhou 2013]
- methyl (2S)-3-hydroxy-2-methylpropanoate + NAD+ <=> methyl (2S)-2-methyl-3-oxopropanoate + NADH + H+; Pseudomonas denitrificans (nom. rej.), Pseudomonas denitrificans (nom. rej.) ATCC 13867 [Lee 2014, Zhou 2013]
- methyl DL-serine + NAD+ <=> methyl 3-oxo-DL-alanine + NADH + H+; Pseudomonas denitrificans (nom. rej.), Pseudomonas denitrificans (nom. rej.) ATCC 13867 [Lee 2014, Zhou 2013]
- no activity with NADP+, DL-glycerate, (R)-3-hydroxyisobutyrate, L-threonine, D-threonine, and D-serine; products: (not stated); Bacillus cereus [Park 2016]

Cofactors:
- 3-HIBADH is more active with NADP+ than NAD+; Bacillus cereus [Yao 2009]
- NAD(P)+ (is more active with NADP+ than NAD+); Bacillus cereus [Yao 2009]
- NAD+; Cereibacter sphaeroides, Oryctolagus cuniculus, Sus scrofa, Diutina rugosa, Pseudomonas putida, Homo sapiens, Bacillus cereus [Worral 1987, Rougraff 1988, Hasegawa 1981a, Hasegawa 1981b, Robinson 1956, Chowdhury 1996, Chowdhury 2003, Loupatty 2006, Yao 2009, Tasi 2013, Park 2016]
- NAD+ (NADP+ is not a suitable cofactor); Arabidopsis thaliana [Schertl 2017]
- NAD+ (dependent on); Pseudomonas denitrificans (nom. rej.) [Zhou 2013]
- NAD+ (the enzyme is highly specific for NAD+ as a cofactor); Arabidopsis thaliana [Schertl 2017]
- NAD+ (the enzyme preferentially uses NAD+ as the cofactor); Mycobacterium tuberculosis [Srikalaivani 2018]
- NAD+ (the enzyme prefers NAD+ over NADP+ as a cofactor); Pseudomonas denitrificans (nom. rej.) [Lee 2014]
- NADH; Bacillus cereus [Yao 2009]
- NADP+; Bacillus cereus [Yao 2009]
- NADPH; Bacillus cereus [Yao 2009]

Metals and ions:
- has no metal ion requirement, MnSO4, CuSO4, CaCl2, MgSO4, and FeSO4 have no effect; Bacillus cereus [Yao 2009]
- no metal ion requirement; Bacillus cereus [Yao 2009]
- not influenced by Na+; Pseudomonas denitrificans (nom. rej.) [Lee 2014]
- not influenced by Na+, K+, NH3+, and Li+; Pseudomonas denitrificans (nom. rej.) [Zhou 2013]
- Mn2+ (about 127.2% activity at 1 mM); Pseudomonas denitrificans (nom. rej.) [Lee 2014]
- Mn2+ (about 130.7% activity at 1 mM); Pseudomonas denitrificans (nom. rej.) [Zhou 2013]

Activators (+):
- ethylene glycol tetraacetic acid or EDTA (all at 0.005 and 0.2 mM) do not affect 3-HIBADH activity; Bacillus cereus [Yao 2009]
- 2-mercaptoethanol (about 1575.34% activity at 1 mM); Pseudomonas denitrificans (nom. rej.) [Lee 2014]
- 2-mercaptoethanol (about 182.8% activity at 1 mM); Pseudomonas denitrificans (nom. rej.) [Zhou 2013]
- dithiothreitol (about 182.11% activity at 1 mM); Pseudomonas denitrificans (nom. rej.) [Lee 2014]
- dithiothreitol (about 184.8% activity at 1 mM); Pseudomonas denitrificans (nom. rej.) [Zhou 2013]
- EDTA (about 150.9% activity at 1 mM); Pseudomonas denitrificans (nom. rej.) [Zhou 2013]
- EDTA (about 156.21% activity at 1 mM); Pseudomonas denitrificans (nom. rej.) [Lee 2014]

Inhibitors (-):
- is not inhibited by 1-propanol, lactate potassium, malate potassium, malonate potassium, acetaldehyde, ethanol, and glycerin; Bacillus cereus [Yao 2009]
- (R)-3-hydroxy-2-methylpropanoate (competitive inhibitor of the S-isomer); Oryctolagus cuniculus [Rougraff 1988]
- Ag+ (complete inhibition at 1 mM); Pseudomonas denitrificans (nom. rej.) [Lee 2014, Zhou 2013]
- AgNO3; Diutina rugosa, Oryctolagus cuniculus, Pseudomonas putida [Chowdhury 1996]
- Co2+ (about 64.3% residual activity at 1 mM); Pseudomonas denitrificans (nom. rej.) [Zhou 2013]
- Co2+ (about 68.1% residual activity at 1 mM); Pseudomonas denitrificans (nom. rej.) [Lee 2014]
- Cu2+ (about 14.5% residual activity at 1 mM); Pseudomonas denitrificans (nom. rej.) [Zhou 2013]
- Cu2+ (about 15.67% residual activity at 1 mM); Pseudomonas denitrificans (nom. rej.) [Lee 2014]
- Fe2+ (about 9.1% residual activity at 1 mM); Pseudomonas denitrificans (nom. rej.) [Zhou 2013]
- Fe2+ (complete inhibition at 1 mM); Pseudomonas denitrificans (nom. rej.) [Lee 2014]
- Hg2+ (complete inhibition at 1 mM); Pseudomonas denitrificans (nom. rej.) [Lee 2014, Zhou 2013]
- HgCl2; Sus scrofa, Pseudomonas putida [Robinson 1956, Chowdhury 1996]
- iodoacetate; Sus scrofa [Robinson 1956]
- K+ (about 92.11% residual activity at 1 mM); Pseudomonas denitrificans (nom. rej.) [Lee 2014]
- Li+ (about 92.32% residual activity at 1 mM); Pseudomonas denitrificans (nom. rej.) [Lee 2014]
- Mg2+ (about 87.34% residual activity at 1 mM); Pseudomonas denitrificans (nom. rej.) [Lee 2014]
- Mg2+ (about 88.6% residual activity at 1 mM); Pseudomonas denitrificans (nom. rej.) [Zhou 2013]
- NADH (competitive inhibition in the presence of NADH when NAD+ is varied, noncompetitive inhibition with NADH when (S)-3-hydroxyisobutyrate is varied); Mycobacterium tuberculosis [Srikalaivani 2018]
- NADH (product inhibition); Oryctolagus cuniculus [Rougraff 1988]
- NH4+ (about 90.17% residual activity at 1 mM); Pseudomonas denitrificans (nom. rej.) [Lee 2014]
- Ni2+ (about 62.3% residual activity at 1 mM); Pseudomonas denitrificans (nom. rej.) [Zhou 2013]
- Ni2+ (about 63.67% residual activity at 1 mM); Pseudomonas denitrificans (nom. rej.) [Lee 2014]
- p-chloromercuribenzoate; Sus scrofa, Diutina rugosa, Oryctolagus cuniculus, Pseudomonas putida [Robinson 1956, Chowdhury 1996]
- Zn2+ (about 14.5% residual activity at 1 mM); Pseudomonas denitrificans (nom. rej.) [Zhou 2013]
- Zn2+ (about 16.13% residual activity at 1 mM); Pseudomonas denitrificans (nom. rej.) [Lee 2014]
- Zn2+ (inhibits at 0.2 mM); Bacillus cereus [Yao 2009]
- ZnCl2 (0.2 mM, 60% inhibition; inhibits approximately 60% of 3-HIBADH activity at 0.2 mM but shows no effect at 0.005 mM); Bacillus cereus [Yao 2009]

KM:
- 0.022 mM for NAD+; Cereibacter sphaeroides [Worral 1987]
- 0.022 mM for NAD+ (wild type); Rattus norvegicus [Hawes 1996]
- 0.023 mM for NAD+; Oryctolagus cuniculus [Hawes 2000, Chowdhury 1996]
- 0.05 mM for NAD+; Diutina rugosa [Hasegawa 1981b, Chowdhury 1996]
- 0.054 mM for NAD+; Sus scrofa [Robinson 1956]
- 0.056 mM for L-3-hydroxyisobutyrate (wild type, NAD as cofactor); Rattus norvegicus [Hawes 1996]
- 0.061 mM for L-3-hydroxyisobutyrate; Oryctolagus cuniculus [Hawes 2000, Chowdhury 1996]
- 0.1 mM for D,L-3-hydroxyisobutyrate; Cereibacter sphaeroides [Worral 1987]
- 0.104 mM for L-3-hydroxyisobutyrate (wild type, NADP as cofactor); Rattus norvegicus [Hawes 1996]
- 0.11 mM for L-3-hydroxyisobutyrate (mutant D33R, NADP as cofactor); Rattus norvegicus [Hawes 1996]
- 0.112 mM for L-3-hydroxyisobutyrate (mutant D33R, NAD as cofactor); Rattus norvegicus [Hawes 1996]
- 0.12 mM for (S)-3-hydroxyisobutyrate (at 37°C and pH 9.0); Pseudomonas denitrificans (nom. rej.) [Lee 2014]
- 0.12 mM for 3-hydroxyisobutyric acid; Homo sapiens [Loupatty 2006]
- 0.12 mM for DL-3-hydroxyisobutyrate; Sus scrofa [Robinson 1956]
- 0.12 mM for L-3-hydroxyisobutyrate; Pseudomonas putida [Chowdhury 1996]
- 0.164 mM for NAD+ (with 3-hydroxypropionic acid as cosubstrate, at 30°C and pH 9.0); Pseudomonas denitrificans (nom. rej.) [Zhou 2013]
- 0.178 mM for (S)-3-hydroxyisobutyrate (at 30°C and pH 9.0); Pseudomonas denitrificans (nom. rej.) [Zhou 2013]
- 0.24 mM for NADP+ (mutant D33R); Rattus norvegicus [Hawes 1996]
- 0.24 mM for NADP+ (mutant enzyme D33R, pH and temperature not specified in the publication); Rattus norvegicus [Hawes 1996]
- 0.25 mM for NADP+; Bacillus cereus [Yao 2009]
- 0.25 mM for NADP+ (pH 8.5, 37°C); Bacillus cereus [Yao 2009]
- 0.35 mM for NAD+ (25°C, pH 8.5); Arabidopsis thaliana [Schertl 2017]
- 0.35 mM for NAD+ (at pH 8.5 and 25°C); Arabidopsis thaliana [Schertl 2017]
- 0.37 mM for L-3-hydroxyisobutyrate; Diutina rugosa [Hasegawa 1981b, Chowdhury 1996]
- 0.44 mM for NAD+; Pseudomonas putida [Chowdhury 1996]
- 0.5 mM for NAD+; Homo sapiens [Loupatty 2006]
- 0.563 mM for NAD+ (with (S)-3-hydroxyisobutyrate as cosubstrate, pH 8.5 and 30°C); Mycobacterium tuberculosis [Srikalaivani 2018]
- 0.574 mM for (S)-3-hydroxyisobutyrate (at pH 8.5 and 30°C); Mycobacterium tuberculosis [Srikalaivani 2018]
- 0.582 mM for NADP+ (with (S)-3-hydroxyisobutyrate as cosubstrate, pH 8.5 and 30°C); Mycobacterium tuberculosis [Srikalaivani 2018]
- 0.687 mM for (S)-3-hydroxyisobutyrate (at pH 8.5 and 25°C); Arabidopsis thaliana [Schertl 2017]
- 0.687 mM for 3-hydroxy-2-methylpropanoate (25°C, pH 8.5); Arabidopsis thaliana [Schertl 2017]
- 0.96 mM for NADP+ (wild type); Rattus norvegicus [Hawes 1996]
- 0.96 mM for NADP+ (wild type enzyme, pH and temperature not specified in the publication); Rattus norvegicus [Hawes 1996]
- 1.055 mM for 3-hydroxypropionic acid (at 30°C and pH 9.0); Pseudomonas denitrificans (nom. rej.) [Zhou 2013]
- 1.24 mM for NAD+ (mutant D33R); Rattus norvegicus [Hawes 1996]
- 1.25 mM for D-3-hydroxyisobutyrate; Diutina rugosa [Hasegawa 1981b, Chowdhury 1996]
- 10.37 mM for methyl DL-serine (at 37°C and pH 9.0); Pseudomonas denitrificans (nom. rej.) [Lee 2014]
- 10.48 mM for methyl (2S)-3-hydroxy-2-methylpropanoate (at 37°C and pH 9.0); Pseudomonas denitrificans (nom. rej.) [Lee 2014]
- 117.5 mM for L-serine (at 30°C and pH 9.0); Pseudomonas denitrificans (nom. rej.) [Zhou 2013]
- 16.8 mM for 3-hydroxypropionate; Bacillus cereus [Yao 2009]
- 16.8 mM for 3-hydroxypropionate (pH 8.5, 37°C, KM-value for 3-hydroxyisobutyrate is approximately 20fold lower); Bacillus cereus [Yao 2009]
- 18 mM for 3-hydroxypropionate; Pseudomonas putida [Chowdhury 1996]
- 2.09 mM for 3-hydroxypropionic acid (at 37°C and pH 9.0); Pseudomonas denitrificans (nom. rej.) [Lee 2014]
- 2.4 mM for NAD+; Bacillus cereus [Yao 2009]
- 2.4 mM for NAD+ (pH 8.5, 37°C); Bacillus cereus [Yao 2009]
- 2.5-3 mM for 3-hydroxypropanoic acid (at pH 8.5 and 30°C); Mycobacterium tuberculosis [Srikalaivani 2018]
- 21.33 mM for L-serine (at pH 8.5 and 30°C); Mycobacterium tuberculosis [Srikalaivani 2018]
- 24.18 mM for methyl DL-serine (at 30°C and pH 9.0); Pseudomonas denitrificans (nom. rej.) [Zhou 2013]
- 25.14 mM for methyl (2S)-3-hydroxy-2-methylpropanoate (at 30°C and pH 9.0); Pseudomonas denitrificans (nom. rej.) [Zhou 2013]
- 31.84 mM for L-serine (at 37°C and pH 9.0); Pseudomonas denitrificans (nom. rej.) [Lee 2014]
- 4.56 mM for (R)-3-hydroxyisobutyrate (at pH 8.5 and 30°C); Mycobacterium tuberculosis [Srikalaivani 2018]
- 44 mM for L-serine; Pseudomonas putida [Chowdhury 1996]
- 83 mM for 2-methyl-D,L-serine; Pseudomonas putida [Chowdhury 1996]

kcat:
- 0.205 s-1 for (R)-3-hydroxyisobutyrate (at pH 8.5 and 30°C); Mycobacterium tuberculosis [Srikalaivani 2018]
- 0.21 s-1 for 3-hydroxypropionate; Bacillus cereus [Yao 2009]
- 0.21 s-1 for 3-hydroxypropionate (pH 8.5, 37°C); Bacillus cereus [Yao 2009]
- 0.262 s-1 for L-serine (at pH 8.5 and 30°C); Mycobacterium tuberculosis [Srikalaivani 2018]
- 0.29 s-1 for NADP+ (with (S)-3-hydroxyisobutyrate as cosubstrate, pH 8.5 and 30°C); Mycobacterium tuberculosis [Srikalaivani 2018]
- 0.49 s-1 for (R)-3-hydroxyisobutyrate; Oryctolagus cuniculus [Rougraff 1988]
- 1.018 s-1 for (S)-3-hydroxyisobutyrate (at pH 8.5 and 30°C); Mycobacterium tuberculosis [Srikalaivani 2018]
- 1.182 s-1 for NAD+ (with (S)-3-hydroxyisobutyrate as cosubstrate, pH 8.5 and 30°C); Mycobacterium tuberculosis [Srikalaivani 2018]
- 10.8 s-1 for 3-hydroxypropionic acid (at 30°C and pH 9.0); Pseudomonas denitrificans (nom. rej.) [Zhou 2013]
- 2.53 s-1 for 3-hydroxypropanoic acid (at pH 8.5 and 30°C); Mycobacterium tuberculosis [Srikalaivani 2018]
- 2.652 s-1 for NAD+ (25°C, pH 8.5); Arabidopsis thaliana [Schertl 2017]
- 2.652 s-1 for NAD+ (at pH 8.5 and 40°C); Arabidopsis thaliana [Schertl 2017]
- 3.43 s-1 for (S)-3-hydroxyisobutyrate (at pH 8.5 and 40°C); Arabidopsis thaliana [Schertl 2017]
- 3.43 s-1 for 3-hydroxy-2-methylpropanoate (25°C, pH 8.5); Arabidopsis thaliana [Schertl 2017]
- 32.17 s-1 for 3-hydroxypropionic acid (at 37°C and pH 9.0); Pseudomonas denitrificans (nom. rej.) [Lee 2014]
- 35.76 s-1 for methyl (2S)-3-hydroxy-2-methylpropanoate (at 30°C and pH 9.0); Pseudomonas denitrificans (nom. rej.) [Zhou 2013]
- 41.35 s-1 for methyl (2S)-3-hydroxy-2-methylpropanoate (at 37°C and pH 9.0); Pseudomonas denitrificans (nom. rej.) [Lee 2014]
- 47.16 s-1 for L-serine (at 37°C and pH 9.0); Pseudomonas denitrificans (nom. rej.) [Lee 2014]
- 47.55 s-1 for L-serine (at 30°C and pH 9.0); Pseudomonas denitrificans (nom. rej.) [Zhou 2013]
- 6.62 s-1 for methyl DL-serine (at 30°C and pH 9.0); Pseudomonas denitrificans (nom. rej.) [Zhou 2013]
- 6.717 s-1 for NAD+ (with 3-hydroxypropionic acid as cosubstrate, at 30°C and pH 9.0); Pseudomonas denitrificans (nom. rej.) [Zhou 2013]
- 7.1 s-1 for (S)-3-hydroxyisobutyrate; Oryctolagus cuniculus [Rougraff 1988]
- 7.94 s-1 for methyl DL-serine (at 37°C and pH 9.0); Pseudomonas denitrificans (nom. rej.) [Lee 2014]
- 70.81 s-1 for (S)-3-hydroxyisobutyrate (at 37°C and pH 9.0); Pseudomonas denitrificans (nom. rej.) [Lee 2014]
- 80.79 s-1 for (S)-3-hydroxyisobutyrate (at 30°C and pH 9.0); Pseudomonas denitrificans (nom. rej.) [Zhou 2013]

kcat/KM:
- 0.0125 mM-1 s-1 for 3-hydroxypropionate (pH 8.5, 37°C); Bacillus cereus [Yao 2009]
- 0.044 mM-1 s-1 for L-serine (at pH 8.5 and 30°C); Mycobacterium tuberculosis [Srikalaivani 2018]
- 0.0448 mM-1 s-1 for (R)-3-hydroxyisobutyrate (at pH 8.5 and 30°C); Mycobacterium tuberculosis [Srikalaivani 2018]
- 0.1036 mM-1 s-1 for 3-hydroxypropanoic acid (at pH 8.5 and 30°C); Mycobacterium tuberculosis [Srikalaivani 2018]
- 0.275 mM-1 s-1 for methyl DL-serine (at 30°C and pH 9.0); Pseudomonas denitrificans (nom. rej.) [Zhou 2013]
- 0.404 mM-1 s-1 for L-serine (at 30°C and pH 9.0); Pseudomonas denitrificans (nom. rej.) [Zhou 2013]
- 0.498 mM-1 s-1 for NADP+ (with (S)-3-hydroxyisobutyrate as cosubstrate, pH 8.5 and 30°C); Mycobacterium tuberculosis [Srikalaivani 2018]
- 0.75 mM-1 s-1 for methyl DL-serine (at 37°C and pH 9.0); Pseudomonas denitrificans (nom. rej.) [Lee 2014]
- 1.433 mM-1 s-1 for methyl (2S)-3-hydroxy-2-methylpropanoate (at 30°C and pH 9.0); Pseudomonas denitrificans (nom. rej.) [Zhou 2013]
- 1.46 mM-1 s-1 for L-serine (at 37°C and pH 9.0); Pseudomonas denitrificans (nom. rej.) [Lee 2014]
- 1.773 mM-1 s-1 for (S)-3-hydroxyisobutyrate (at pH 8.5 and 30°C); Mycobacterium tuberculosis [Srikalaivani 2018]
- 10.23 mM-1 s-1 for 3-hydroxypropionic acid (at 30°C and pH 9.0); Pseudomonas denitrificans (nom. rej.) [Zhou 2013]
- 15.4 mM-1 s-1 for 3-hydroxypropionic acid (at 37°C and pH 9.0); Pseudomonas denitrificans (nom. rej.) [Lee 2014]
- 2.1 mM-1 s-1 for NAD+ (with (S)-3-hydroxyisobutyrate as cosubstrate, pH 8.5 and 30°C); Mycobacterium tuberculosis [Srikalaivani 2018]
- 4.04 mM-1 s-1 for methyl (2S)-3-hydroxy-2-methylpropanoate (at 37°C and pH 9.0); Pseudomonas denitrificans (nom. rej.) [Lee 2014]
- 4.99 mM-1 s-1 for 3-hydroxy-2-methylpropanoate (25°C, pH 8.5); Arabidopsis thaliana [Schertl 2017]
- 4.993 mM-1 s-1 for (S)-3-hydroxyisobutyrate (at pH 8.5 and 25°C); Arabidopsis thaliana [Schertl 2017]
- 42.44 mM-1 s-1 for NAD+ (with 3-hydroxypropionic acid as cosubstrate, at 30°C and pH 9.0); Pseudomonas denitrificans (nom. rej.) [Zhou 2013]
- 464.9 mM-1 s-1 for (S)-3-hydroxyisobutyrate (at 30°C and pH 9.0); Pseudomonas denitrificans (nom. rej.) [Zhou 2013]
- 604.1 mM-1 s-1 for (S)-3-hydroxyisobutyrate (at 37°C and pH 9.0); Pseudomonas denitrificans (nom. rej.) [Lee 2014]
- 7.57 mM-1 s-1 for NAD+ (25°C, pH 8.5); Arabidopsis thaliana [Schertl 2017]
- 7.571 mM-1 s-1 for NAD+ (at pH 8.5 and 25°C); Arabidopsis thaliana [Schertl 2017]

Specific activity:
- 0.0037 µmol/min/mg (index patient with 3-hydroxyisobutyric acidia); Homo sapiens [Loupatty 2006]
- 0.0042 µmol/min/mg (patient 2 with 3-hydroxyisobutyric acidia); Homo sapiens [Loupatty 2006]
- 0.0046 µmol/min/mg (patient 1 with 3-hydroxyisobutyric acidia); Homo sapiens [Loupatty 2006]
- 0.091 µmol/min/mg (homogenate); Bacillus cereus [Yao 2009]
- 1.62 µmol/min/mg (crude extract, at 37°C and pH 9.0); Pseudomonas denitrificans (nom. rej.) [Lee 2014]
- 10.7 µmol/min/mg; Oryctolagus cuniculus [Rougraff 1988]
- 20.9 µmol/min/mg; Sus scrofa [Robinson 1956]
- 294 µmol/min/mg; Pseudomonas putida [Chowdhury 1996]
- 36.1 µmol/min/mg; Diutina rugosa [Chowdhury 1996]
- 58.67 µmol/min/mg (after 36.22fold purification, at 37°C and pH 9.0); Pseudomonas denitrificans (nom. rej.) [Lee 2014]
- 8.7 µmol/min/mg (purified enzyme); Bacillus cereus [Yao 2009]
- 8.77 µmol/min/mg (pH 8.5, 37°C); Bacillus cereus [Yao 2009]
- 8.77 µmol/min/mg (purified enzyme, pH 8.5, 37°C); Bacillus cereus [Yao 2009]

Function:
- enzyme activity of HIBADH in spermatozoa from patients with asthenozoospermia is reduced compared to controls; Homo sapiens [Tasi 2013]
- evolution (3-hydroxyisobutyrate dehydrogenase belongs to the family of oxidoreductases, specifically those acting on the CH-OH group of donors with NAD+ or NADP+ acceptors); Homo sapiens [Tasi 2013]
- malfunction (At4g20930 knockdown plants show increased root growth inhibition of the mutants if cultivated in the presence of Val or Ile but not in the presence of leucine); Arabidopsis thaliana [Schertl 2017]
- metabolism (the enzyme is involved in both, valine and isoleucine degradation in Arabidopsis thaliana); Arabidopsis thaliana [Schertl 2017]
- physiological function (3-hydroxyisobutyrate dehydrogenase is a key enzyme for the metabolism of valine and some keto-bodies. It can catalyze reversible conversion of 3-hydroxyisobutyrate to methylmalonate semialdehyde); Bacillus cereus [Yao 2009]
- physiological function (3-hydroxyisobutyrate dehydrogenase is one of the critical enzymes generating glucose by metabolizing amino acids in the gluconeogenesis pathway. It participates in valine, leucine, and isoleucine degradation and is a central metabolic enzyme in the valine catabolic pathway. The enzyme plays an important role in regulating sperm motility and may serve as a novel sperm-motility marker); Homo sapiens [Tasi 2013]
- physiological function (the enzyme plays a role in the assembly of motile polar flagellum and in biofilm biomass accumulation); Azospirillum brasilense [Sheludko 2019]

References:
[Worral 1987] Worral, E.B.; Gassain, S.; Cox, D.J.; Sugden, M.C.; Palmer, T.N. 3-Hydroxyisobutyrate dehydrogenase, an impurity in commercial 3-hydroxybutyrate dehydrogenase (1987), Biochem. J., 241, 297-300.
[Rougraff 1988] Rougraff, P.M.; Paxton, R.; Kuntz, M.J.; Crabb, D.W.; Harris, R.A Purification and characterization of 3-hydroxyisobutyrate dehydrogenase from rat liver (1988), J. Biol. Chem., 263, 327-331.
[Hasegawa 1981a] Hasegawa, J Distribution in organisms and stereospecificity of beta-hydroxyisobutyrate dehydrogenase (1981), Agric. Biol. Chem., 45, 2899-2901.
[Hasegawa 1981b] Hasegawa, J Purification, crystallization and some properties of beta-hydroxyisobutyrate dehydrogenase from candida rugosa IFO 0750 (1981), Agric. Biol. Chem., 45, 2805-2814.
[De Paul Marshall 1972] De Paul Marshall, V.; Sokatch, J.R. Regulation of valine catabolism in Pseudomonas putida (1972), J. Bacteriol., 110, 1073-1081.
[Robinson 1956] Robinson, W.G.; Coon, M.J. The purification and properties of beta-hydroxyisobutyrate dehydrogenase (1956), J. Biol. Chem., 225, 511-521.
[Hawes 2000] Hawes, J.W.; Crabb, D.W.; Chan, R.J.; Rougraff, P.M.; Paxton, R.; Harris, R.A. Mammalien 3-hydroxyisobutyrate dehydrogenase (2000), Methods Enzymol., 324, 218-228.
[Chowdhury 1996] Chowdhury, E.K.; Nagata, S.; Misono, H. 3-Hydroxyisobutyrate dehydrogenase from Pseudomonas putida E23: purification and characterization (1996), Biosci. Biotechnol. Biochem., 60, 2043-2047.
[Hawes 1996] Hawes, J.W.; Harper, E.T.; Crabb, D.W.; Harris, R.A. Structural and mechanistic aspects of a new family of dehydrogenases, the beta-hydroxyacid dehydrogenases (1996), Adv. Exp. Med. Biol., 414, 395-402.
[Chowdhury 2003] Chowdhury, E.K.; Akaishi, Y.; Nagata, S.; Misono, H. Cloning and overexpression of the 3-hydroxyisobutyrate dehydrogenase gene from Pseudomonas putida E23 (2003), Biosci. Biotechnol. Biochem., 67, 438-441.
[Loupatty 2006] Loupatty, F.J.; van der Steen, A.; Ijlst, L.; Ruiter, J.P.; Ofman, R.; Baumgartner, M.R.; Ballhausen, D.; Yamaguchi, S.; Duran, M.; Wanders, R.J. Clinical, biochemical, and molecular findings in three patients with 3-hydroxyisobutyric aciduria (2006), Mol. Genet. Metab., 87, 243-248.
[Murin 2008] Murin, R.; Schaer, A.; Kowtharapu, B.S.; Verleysdonk, S.; Hamprecht, B. Expression of 3-hydroxyisobutyrate dehydrogenase in cultured neural cells (2008), J. Neurochem., 105, 1176-1186.
[Yao 2009] Yao, T.; Xu, L.; Ying, H.; Huang, H.; Yan, M. The catalytic property of 3-hydroxyisobutyrate dehydrogenase from Bacillus cereus on 3-hydroxypropionate (2009), Appl. Biochem. Biotechnol., 160, 694-703.
[Tasi 2013] Tasi, Y.C.; Chao, H.C.; Chung, C.L.; Liu, X.Y.; Lin, Y.M.; Liao, P.C.; Pan, H.A.; Chiang, H.S.; Kuo, P.L.; Lin, Y.H. Characterization of 3-hydroxyisobutyrate dehydrogenase, HIBADH, as a sperm-motility marker (2013), J. Assist. Reprod. Genet., 30, 505-512.
[Park 2016] Park, S.C.; Kim, P.H.; Lee, G.S.; Kang, S.G.; Ko, H.J.; Yoon, S.I. Structural and biochemical characterization of the Bacillus cereus 3-hydroxyisobutyrate dehydrogenase (2016), Biochem. Biophys. Res. Commun., 474, 522-527.
[Lee 2014] Lee, P.; Raj, S.; Zhou, S.; Ashok, S.; Edwardraja, S.; Park, S. 3-Hydroxyisobutyrate dehydrogenase-I from Pseudomonas denitrificans ATCC 13867 degrades 3-hydroxypropionic acid (2014), Biotechnol. Bioprocess Eng., 19, 1-7.
[Zhou 2013] Zhou, S.; Mohan Raj, S.; Ashok, S.; Edwardraja, S.; Lee, S.G.; Park, S. Cloning, expression and characterization of 3-hydroxyisobutyrate dehydrogenase from Pseudomonas denitrificans ATCC 13867 (2013), PLoS ONE, 8, e62666.
[Srikalaivani 2018] Srikalaivani, R.; Singh, A.; Vijayan, M.; Surolia, A. Structure, interactions and action of Mycobacterium tuberculosis 3-hydroxyisobutyric acid dehydrogenase (2018), Biochem. J., 475, 2457-2471 .
[Sheludko 2019] Sheludko, A.V.; Filipecheva, Y.A.; Telesheva, E.M.; Yevstigneyeva, S.S.; Petrova, L.P.; Katsy, E.I. Restoration of polar-flagellum motility and biofilm-forming capacity in the mmsB1 mutant of the alphaproteobacterium Azospirillum brasilense Sp245 points to a new role for a homologue of 3-hydroxyisobutyrate dehydrogenase (2019), Can. J. Microbiol., 65, 144-154 .
[Schertl 2017] Schertl, P.; Danne, L.; Braun, H.P. 3-Hydroxyisobutyrate dehydrogenase is involved in both, valine and isoleucine degradation in Arabidopsis thaliana (2017), Plant Physiol., 175, 51-61 .